Variant: PIGG deficiency
KEGG variant 54872v1, Homo sapiens
Type: Loss of function
Gene: PIGG  phosphatidylinositol glycan anchor biosynthesis class G (EMM blood group)

## Variations
- mutations; OmimVar: 616918

## Networks
- GPI-anchor biosynthesis (nt06018)

## Diseases
- Inherited glycosylphosphatidylinositol deficiencies (H01489)

## References
- Makrythanasis P et al. Pathogenic Variants in PIGG Cause Intellectual Disability with Seizures and Hypotonia. Am J Hum Genet 98:615-26 (2016) doi:10.1016/j.ajhg.2016.02.007
